Osteogenesis imperfecta type III (disorder)
Organism: Homo sapiens
Source: DisGeNet, disease

Members (11):
- BMP1, COL1A1, COL1A2, CREB3L1, CRTAP, FKBP10, P3H1, PPIB, SERPINF1, SERPINH1, WNT1